A KEGG ortholog group

[Pathways]
- Renin-angiotensin system (map04614)
- Diabetic cardiomyopathy (map05415)

[Functional classification]
- KEGG Orthology (KO) > Brite Hierarchies > Protein families: metabolism > Peptidases and inhibitors
- Enzymes > 3. Hydrolases > 3.4  Acting on peptide bonds (peptidases) > 3.4.21  Serine endopeptidases > 3.4.21.39  this ortholog
- Peptidases and inhibitors > Serine peptidases > Family S1: chymotrypsin family

The ortholog described above: chymase
KEGG ortholog K01329
Symbol: CMA1
EC: 3.4.21.39

[Genes in model organisms]
- Homo sapiens (human): CMA1
- Mus musculus (house mouse): Mcpt4, Cma1
- Rattus norvegicus (rat): Mcpt1l1, Cma1

[References]
- Sun J et al. Critical role of mast cell chymase in mouse abdominal aortic aneurysm formation. Circulation 120:973-82 (2009) doi:10.1161/CIRCULATIONAHA.109.849679
- Urata H et al. Cloning of the gene and cDNA for human heart chymase. J Biol Chem 266:17173-9 (1991) PMID:1894611
